Elane (MGI:MGI:2679229)
Organism: Mus musculus
Type: Gene Ontology causal activity model

Annotated activities:
- Elane has heparin binding [GO_REF:0000008]
- Elane acts causally upstream of or within positive regulation of immune response [PMID 10714686]
- Elane acts causally upstream of or within defense response to fungus (input NCBITaxon:5085) [PMID 10714686]
- Elane acts causally upstream of or within response to yeast (input Candida albicans) [PMID 11907569]
- Elane acts causally upstream of or within acute inflammatory response to antigenic stimulus [PMID 17878334]
- Elane acts causally upstream of or within phagocytosis [PMID 15034066]
- Elane acts causally upstream of or within leukocyte migration [PMID 15034066]
- Elane acts causally upstream of or within defense response to fungus (input Candida albicans) [PMID 11907569]
- Elane acts causally upstream of or within proteolysis [GO_REF:0000008]
- Elane acts causally upstream of or within neutrophil-mediated killing of fungus (input Candida albicans) [PMID 11907569]
- Elane acts causally upstream of or within response to lipopolysaccharide [PMID 10714686]
- Elane has peptidase activity [GO_REF:0000008]
- Elane has serine-type endopeptidase activity [PMID 17878334]
Other statements:
- Elane (located in cytoplasm) [PMID 17878334]
- Elane (located in secretory granule) [GO_REF:0000008]